JWS Online model anderson1-user-1781


anderson1

Non-linear phenomena in host-parasite interactions.

  • RM Anderson
  • RM May
  • S Gupta
Parasitology 1989; :
Abstract
The paper examines non-linear dynamical phenomena in host-parasite interactions by reference to a series of different problems ranging from the impact on transmission of control measures based on vaccination and chemotherapy, to the effects of immunological responses targeted at different stages in a parasite's life-cycle. Throughout, simple mathematical models are employed to aid in interpretation. Analyses reveal that the influence of a defined control measure on the prevalence or intensity of infection, whether vaccination or drug treatment, is non-linearly related to the magnitude of control effort (as defined by the proportion of individuals vaccinated or treated with a drug). Consideration of the relative merits of gametocyte and sporozoite vaccines against malarial parasites suggests that very high leves of cohort immunization will be required to block transmission in endemic areas, with the former type of vaccine being more effective in reducing transmission for a defined level of coverage and the latter being better with respect to a reduction in morbidity. The inclusion of genetic elements in analyses of the transmission of helminth parasites reveals complex non-linear patterns of change in the abundance of different parasite genotypes under selection pressures imposed by either the host immunological defences or the application of chemotherapeutic agents. When resistance genes are present in parasite populations, the degree to which abundance can be suppressed by chemotherapy depends critically on the frequency and intensity of application, with intermediate values of the former being optimal. A more detailed consideration of the impact of immunological defences on parasite population growth within an individual host, by reference to the erythrocytic cycle of malaria, suggests that the effectiveness of a given immunological response is inversely related to the life-expectancy of the target stage in the parasite's developmental cycle.

Compartments (id, dimensions, size)
default 0.0 1.0
Species (id, initial quantity, compartment)
S Merozoites 1.0 default
T T-lymphocytes 0.0001 default
X RBC 120.0 default
Xy Erythrocyte abundance 120.0 default
Y iRBC 0.0 default
Yi porportion of infected rbc nan default

Reactions (id, equation, then rate law)
v1 v1 ∅ = X

lambda
v10 v10 Y = ∅

g * Y * T
v11 v11 ∅ = T

k * Y * T
v2 v2 X = ∅

mu * X
v3 v3 S + X = Y

beta * X * S
v4 v4 Y = ∅

alfa * Y
v5 v5 ∅ = S

alfa * r * Y
v6 v6 S = ∅

d * S
v7 v7 S = ∅

h * S * T
v8 v8 ∅ = T

gamma * S * T
v9 v9 T = ∅

a * T

Global parameters

Id Value
a 0.05
alfa 0.2
beta 0.1
d 72.0
g 0.05
gamma 1.0
h 0.1
k 0.05
lambda 1.0
mu 0.00833
r 16.0

Local parameters

Id Value Reaction

Assignment rules

Xy = X + Y
Yi = Y / (X + Y)

Rate rules

Algebraic rules

Trigger Assignments